tRNA Charging in Escherichia coli str. K-12 substr. DH10B
Subsystem of iECDH10B_1368, a genome-scale metabolic model of Escherichia coli str. K-12 substr. DH10B. It holds 22 reactions and 23 genes.

reaction | equation | compartment | EC | gene rule | PMID
ALATRS: Alanyl-tRNA synthetase | L-Alanine + ATP + TRNA(Ala) -> L-Alanyl-tRNA(Ala) + AMP + Diphosphate | cytosol | 6.1.1.7 | alaS | -
ARGTRS: Arginyl-tRNA synthetase | L-Arginine + ATP + TRNA(Arg) -> AMP + L-Arginyl-tRNA(Arg) + Diphosphate | cytosol | 6.1.1.19 | argS | -
CYSTRS: Cysteinyl-tRNA synthetase | ATP + L-Cysteine + TRNA(Cys) -> AMP + L-Cysteinyl-tRNA(Cys) + Diphosphate | cytosol | 6.1.1.16, 6.1.1.15 | cysS | -
ASNTRS: Asparaginyl-tRNA synthetase | L-Asparagine + ATP + TRNA Asn -> AMP + L-Asparaginyl-tRNA(Asn) + Diphosphate | cytosol | 6.1.1.22 | asnS | -
ASPTRS: Aspartyl-tRNA synthetase | L-Aspartate + ATP + TRNA(Asp) -> AMP + L-Aspartyl-tRNA(Asp) + Diphosphate | cytosol | 6.1.1.12, 6.1.1.23 | aspS | -
GLNTRS: Glutaminyl-tRNA synthetase | ATP + L-Glutamine + TRNA(Gln) -> AMP + L-Glutaminyl-tRNA(Gln) + Diphosphate | cytosol | 6.1.1.18 | glnS | -
GLYTRS: Glycyl-tRNA synthetase | ATP + Glycine + TRNA(Gly) -> AMP + Glycyl-tRNA(Gly) + Diphosphate | cytosol | 6.1.1.14 | glyS and glyQ | -
HISTRS: Histidyl-tRNA synthetase | ATP + L-Histidine + TRNA(His) -> AMP + L-Histidyl-tRNA(His) + Diphosphate | cytosol | 6.1.1.21 | hisS | -
ILETRS: Isoleucyl-tRNA synthetase | ATP + L-Isoleucine + TRNA(Ile) -> AMP + L-Isoleucyl-tRNA(Ile) + Diphosphate | cytosol | 6.1.1.5 | ileS | -
LEUTRS: Leucyl-tRNA synthetase | ATP + L-Leucine + TRNA(Leu) -> AMP + L-Leucyl-tRNA(Leu) + Diphosphate | cytosol | 6.1.1.4 | leuS | -
LYSTRS: Lysyl-tRNA synthetase | ATP + L-Lysine + TRNA(Lys) -> AMP + L-Lysine-tRNA (Lys) + Diphosphate | cytosol | 6.1.1.6 | lysS | -
METTRS: Methionyl-tRNA synthetase | ATP + L-Methionine + TRNA(Met) -> AMP + L-Methionyl-tRNA (Met) + Diphosphate | cytosol | 6.1.1.10 | metG | -
FMETTRS: Methionyl-tRNA formyltransferase | 10-Formyltetrahydrofolate + L-Methionyl-tRNA (Met) -> N-Formylmethionyl-tRNA + H+ + 5,6,7,8-Tetrahydrofolate | cytosol | 2.1.2.9 | fmt | -
PHETRS: Phenylalanyl-tRNA synthetase | ATP + L-Phenylalanine + TRNA(Phe) -> AMP + L-Phenylalanyl-tRNA(Phe) + Diphosphate | cytosol | 6.1.1.20 | pheT and pheS | -
PROTRS: Prolyl-tRNA synthetase | ATP + L-Proline + TRNA(Pro) -> AMP + Diphosphate + L-Prolyl-tRNA(Pro) | cytosol | 6.1.1.15 | proS | -
SERTRS: Seryl-tRNA synthetase | ATP + L-Serine + TRNA(Ser) -> AMP + Diphosphate + L-Seryl-tRNA(Ser) | cytosol | 6.1.1.11 | serS | -
SERTRS2: Seryl-tRNA synthetase (selenocystein) | ATP + L-Serine + TRNA(SeCys) -> AMP + Diphosphate + L-Seryl-tRNA(Sec) | cytosol | 6.1.1.11 | serS | -
SELCYSS: Selenocysteine synthase | Selenophosphate + L-Seryl-tRNA(Sec) -> H+ + Phosphate + L-Selenocysteinyl-tRNA(Sec) | cytosol | 2.9.1.1 | selA | -
THRTRS: Threonyl-tRNA synthetase | ATP + L-Threonine + TRNA(Thr) -> AMP + Diphosphate + L-Threonyl-tRNA(Thr) | cytosol | 6.1.1.3 | thrS | -
VALTRS: Valyl-tRNA synthetase | ATP + TRNA(Val) + L-Valine -> AMP + Diphosphate + L-Valyl-tRNA(Val) | cytosol | 6.1.1.9 | valS | -
TRPTRS: Tryptophanyl-tRNA synthetase | ATP + TRNA(Trp) + L-Tryptophan -> AMP + Diphosphate + L-Tryptophanyl-tRNA(Trp) | cytosol | 6.1.1.2 | trpS | -
TYRTRS: Tyrosyl-tRNA synthetase | ATP + TRNA(Tyr) + L-Tyrosine -> AMP + Diphosphate + L-Tyrosyl-tRNA(Tyr) | cytosol | 6.1.1.1 | tyrS | -